Ortholog: armadillo repeat-containing X-linked protein 2
KEGG ortholog K26188
Symbol: ARMCX2

## Functional classification
* KEGG Orthology (KO) > Brite Hierarchies > Protein families: genetic information processing > Mitochondrial biogenesis
* Mitochondrial biogenesis > Mitochondrial protein import machinery > Outer membrane > Other outer membrane factor

## Genes in model organisms
* Homo sapiens (human): ARMCX2
* Mus musculus (house mouse): Armcx2
* Rattus norvegicus (rat): Armcx2

## References
* Lopez-Domenech G et al. The Eutherian Armcx genes regulate mitochondrial trafficking in neurons and interact with Miro and Trak2. Nat Commun 3:814 (2012) doi:10.1038/ncomms1829
